MNXR174904: oligopeptide-transporting ATPase

Reaction: anabaenopeptilide 90B [side 1] + H(+) [side 1] + ADP [side 1] + phosphate [side 1] = anabaenopeptilide 90B [side 2] + ATP [side 1] + H2O [side 1]
Mass and charge balanced. Transport between compartments.
Compounds:
- anabaenopeptilide 90B (MNXM1108208; metacycM:CPD-10368), C45H61ClN8O14, charge 0, SMILES CC[C@H](C)[C@@H]1NC(=O)[C@H](CC2=CC(Cl)=C(O)C=C2)N(C)C(=O)[C@H]([C@@H](C)O)N2C(=O)C(CCC2O)NC(=O)[C@H](CCC2=CC=C(O)C=C2)NC(=O)[C@@H](NC(=O)[C@@H](CCC(N)=O)NC=O)[C@@H](C)OC1=O
- H(+) (MNXM1; mnx:PROTON), H, charge 1, SMILES [H+]
- ADP (MNXM40333; chebi:456216), C10H12N5O10P2, charge -3, SMILES NC1=NC=NC2=C1N=CN2[C@@H]1O[C@H](COP(=O)([O-])OP(=O)([O-])[O-])[C@@H](O)[C@H]1O
- phosphate (MNXM9; chebi:43474), HO4P, charge -2, SMILES [H]OP(=O)([O-])[O-]
- ATP (MNXM3; chebi:30616), C10H12N5O13P3, charge -4, SMILES NC1=NC=NC2=C1N=CN2[C@@H]1O[C@H](COP(=O)([O-])OP(=O)([O-])OP(=O)([O-])[O-])[C@@H](O)[C@H]1O
- H2O (WATER; mnx:WATER), H2O, charge 0, SMILES [H]O[H]
EC numbers: 3.6.3.23 (Transferred entry: 7.4.2.6)

The same reaction in each source database:
- ModelSEED rxn18591 (oligopeptide-transporting ATPase; 3.6.3.23-RXN.ce.metaexp.CPD-10368_CPD-10368; ATP phosphohydrolase (oligopeptide-importing); oligopeptide permease): H2O [inside] + ATP [inside] + Anabaenopeptilide 90B [outside] = ADP [inside] + Phosphate [inside] + H+ [inside] + Anabaenopeptilide 90B [inside]
